Reaction: Geranylgeraniol + CYP124 <-> Enzyme-ligand complex (SABIO-RK)

Mycobacterium tuberculosis: methyl-branched lipid omega-hydroxylase (EC 1.14.15.14), cyp124 (P9WPP3). Source: Biochemical and structural characterization of CYP124: a methyl-branched lipid omega-hydroxylase from Mycobacterium tuberculosis (PMID 19933331).
  CYP124 + Geranylgeraniol => Enzyme-ligand complex